Relations of Homo sapiens LIN28A in PhosphoSitePlus, through Pathway Commons

LIN28A has its phosphorylation controlled by MAPK1 [PMID 19664995, 21406692, 21983960, 28179426]; MAPK3 [PMID 19664995, 21406692, 21983960, 28179426].